Ortholog: Staphylococcus phage HNH endonuclease
KEGG ortholog K27461

## Functional classification
  KEGG Orthology (KO) > Not Included in Pathway or Brite > Unclassified: genetic information processing > Viral proteins
